Decrease, mbp leads to N/A, Neurodegeneration
Key event relationship 3061, AOP-Wiki
Upstream event: Decrease, mbp
Downstream event: N/A, Neurodegeneration

Part of:
- Neuron defect induced early behavioral change (AOP 471)